ZNF322 (Homo sapiens): relations recorded in PhosphoSitePlus

ZNF322 has its phosphorylation controlled by AKT1 [PMID 17924679, 24719451, 27251275, 28581525, 31399647]; CSNK1D [PMID 28581525]; GSK3B [PMID 23186163, 28581525].